Protein: Snap23 (synaptosomal-associated protein 23)
Species: Mus musculus
Database: PhosphoSitePlus regulatory sites
Protein type: Vesicle
UniProt: O09044

Modified sites with a known effect (2):
- S95 phosphorylation: NRTKNFEsGKNYKAT | domain SNAP-25 | function: protein stabilization; molecular association, regulation | process: exocytosis, altered; exocytosis, induced | protein binding: STX11 (induced) | note: granule exocytosis (mast cell degranulation); required for IKK2-mediated mast cells degranulation; membrane fusion, SNARE complex formation, hemostasis; stabilizes SNARE complex, important for phagosomal MHC-1 accumulation and cross-presentation | PMID 18692471; 23613522; 25083866; 25176657
- S120 phosphorylation: NVVSKQPsRITNGQP | domain SNAP-25 | function: protein stabilization | process: exocytosis, altered; exocytosis, induced | note: granule exocytosis (mast cell degranulation); required for IKK2-mediated mast cells degranulation; stabilizes SNARE complex, important for phagosomal MHC-1 accumulation and cross-presentation | PMID 18692471; 25083866; 25176657
